Organism: Escherichia coli O139:H28 (strain E24377A / ETEC)

Member: L-fucose mutarotase, gene fucU (EcE24377A_3109), UniProt A7ZQP8, EC 5.1.3.29
  alpha-L-fucose = beta-L-fucose [RHEA:25580]
  Location: Cytoplasm
  Function: Involved in the anomeric conversion of L-fucose.
  Evidence for the pathway: by sequence model

Pathway: L-fucose metabolism (carbohydrate metabolism) in Escherichia coli O139:H28 (strain E24377A / ETEC).
